Schematic proposed mechanism of inflammatory downstream signaling pathway in lung epithelial cells undergoing hypoxia–reperfusion stimulation
Xenogeneic and Allogeneic Mesenchymal Stem Cells Effectively Protect the Lung Against Ischemia-reperfusion Injury Through Downregulating the Inflammatory, Oxidative Stress, and Autophagic Signaling Pathways in Rat. Kun-Chen Lin, et al. Cell Transplant. 2020 Jan-Dec;29:0963689720954140. PMC7784512, Fig. 4

Schematic proposed mechanism of inflammatory downstream signaling pathway in lung epithelial cells undergoing hypoxia–reperfusion stimulation. IR: ischemia-reperfusion.

Candidate Homo sapiens genes, from OCR of the figure and alias matching: TLR4, MYD88, IL1B
